Signaling by FGFR2

Organism: Homo sapiens
Source: Reactome R-HSA-5654738; GO: fibroblast growth factor receptor signaling pathway (GO:0008543)

The 22 members of the fibroblast growth factor (FGF) family of growth factors mediate their cellular responses by binding to and activating the different isoforms encoded by the four receptor tyrosine kinases (RTKs) designated FGFR1, FGFR2, FGFR3 and FGFR4. These receptors are key regulators of several developmental processes in which cell fate and differentiation to various tissue lineages are determined. Unlike other growth factors, FGFs act in concert with heparin or heparan sulfate proteoglycan (HSPG) to activate FGFRs and to induce the pleiotropic responses that lead to the variety of cellular responses induced by this large family of growth factors. An alternative, FGF-independent, source of FGFR activation originates from the interaction with cell adhesion molecules, typically in the context of interactions on neural cell membranes and is crucial for neuronal survival and development.
Upon ligand binding, receptor dimers are formed and their intrinsic tyrosine kinase is activated causing phosphorylation of multiple tyrosine residues on the receptors. These then serve as docking sites for the recruitment of SH2 (src homology-2) or PTB (phosphotyrosine binding) domains of adaptors, docking proteins or signaling enzymes. Signaling complexes are assembled and recruited to the active receptors resulting in a cascade of phosphorylation events.
This leads to stimulation of intracellular signaling pathways that control cell proliferation, cell differentiation, cell migration, cell survival and cell shape, depending on the cell type or stage of maturation.
References, PMID: 15863030, 7917292, 19247306, 20602996, 12080084, 15863038, 16597617, 15567848

Parent pathway: Signaling by FGFR
Child pathways:
- FGFR2 ligand binding and activation
- FGFR2 alternative splicing
- Downstream signaling of activated FGFR2
- Negative regulation of FGFR2 signaling

Genes (sub-pathways included) (75): BRAF, CBL, ESRP1, ESRP2, FGF1, FGF10, FGF16, FGF17, FGF18, FGF2, FGF20, FGF22, FGF23, FGF3, FGF4, FGF5, FGF6, FGF7, FGF8, FGF9, FGFBP1, FGFBP2, FGFBP3, FGFR2, FGFR2b, FGFR2c, FRS2, FRS3, GAB1, GRB2, GTF2F1, GTF2F2, HNRNPA1, HNRNPF, HNRNPH1, HNRNPM, HRAS, KRAS, MAPK1, MAPK3, MKNK1, NCBP1, NCBP2, NRAS, PIK3CA, PIK3R1, PLCG1, POLR2A, POLR2B, POLR2C, POLR2D, POLR2E, POLR2F, POLR2G, POLR2H, POLR2I, POLR2J, POLR2K, POLR2L, PPP2CA, PPP2CB, PPP2R1A, PTBP1, PTPN11, RBFOX2, RPS27A, SHC1, SOS1, SPRY2, SRC, TIA1, TIAL1, UBA52, UBB, UBC